4'-bromoflavone
Rattus norvegicus, Comparative Toxicogenomics Database, MeSH C117304

Interactions in context:
- 4'-bromoflavone binds to and results in increased activity of AHR protein (PMID 8866830)
- 4'-bromoflavone inhibits the reaction [Tetrachlorodibenzodioxin binds to AHR protein] (PMID 8866830)
